Pathway figure: A model of Hippo pathway-YAP/TAZ angiogenic program
Paper: Role of Hippo Pathway-YAP/TAZ Signaling in Angiogenesis. Gandhi T. K. Boopathy, et al. Front Cell Dev Biol. 2019;7:49. PMC6468149, F3
Candidate Homo sapiens genes, from OCR of the figure and alias matching: AMOT, VEGFB, VEGFD, VEGFC, PGF, VEGFA

Caption: A model of Hippo pathway-YAP/TAZ angiogenic program. Upstream signaling cues such as tight junction proteins, growth factors/receptors and mechanical signals regulate the activity of YAP/TAZ through Hippo pathway or independent mechanisms to regulate endothelial cell proliferation, migration and survival subsequently regulating vascular sprouting, vascular barrier formation, and vascular remodeling.
